Curated chemical-gene interactions, Comparative Toxicogenomics Database
Organism: Mus musculus

The compound results in decreased activity of protein:
- Gk (PMID 6091865)

Compound: 2,3-dihydroxypropyl dichloroacetate (MeSH C043658)
